Cadmium
Epinephelus fuscoguttatus x Epinephelus lanceolatus, Comparative Toxicogenomics Database, MeSH D002104

Interactions in context:
- [Cadmium Chloride results in increased abundance of Cadmium] which results in increased expression of CASP3 mRNA (PMID 33396134)
- [Cadmium Chloride results in increased abundance of Cadmium] which results in increased expression of CASP8 mRNA (PMID 33396134)
- [Cadmium Chloride results in increased abundance of Cadmium] which results in increased expression of CASP9 mRNA (PMID 33396134)
- [Cadmium Chloride results in increased abundance of Cadmium] which results in decreased expression of CAT mRNA (PMID 33396134)
- [Cadmium Chloride results in increased abundance of Cadmium] which results in increased expression of GSR mRNA (PMID 33396134)
- [Cadmium Chloride results in increased abundance of Cadmium] which results in decreased expression of KEAP1 mRNA (PMID 33396134)
- [Cadmium Chloride results in increased abundance of Cadmium] which results in increased expression of SOD2 mRNA (PMID 33396134)
- [Cadmium Chloride results in increased abundance of Cadmium] which results in increased expression of TP53 mRNA (PMID 33396134)

Effects on cell and tissue processes:
- [Cadmium Chloride results in increased abundance of Cadmium] which results in decreased cell-substrate adhesion, in Gills, Cells, Cultured (PMID 33396134)
- [Cadmium Chloride results in increased abundance of Cadmium] which results in decreased cellular metabolic process, in Gills, Cells, Cultured (PMID 33396134)
- [Cadmium Chloride results in increased abundance of Cadmium] which results in increased detection of oxidative stress, in Gills, Cells, Cultured, Intracellular Space (PMID 33396134)
- [[Cadmium Chloride results in increased abundance of Cadmium] which results in increased detection of oxidative stress] which results in increased abundance of Malondialdehyde, in Gills, Cells, Cultured (PMID 33396134)
- [[Cadmium Chloride results in increased abundance of Cadmium] which results in increased detection of oxidative stress] which results in increased abundance of Reactive Oxygen Species, in Gills, Cells, Cultured (PMID 33396134)
